Isopentenyl diphosphate biosynthesis via DXP pathway in Oryza sativa subsp. japonica (Rice)

Class: Isoprenoid biosynthesis

Sub-pathway: isopentenyl diphosphate from 1-deoxy-D-xylulose 5-phosphate
Step 1 of 6: 1-deoxy-D-xylulose 5-phosphate reductoisomerase, chloroplastic, gene DXR (Os01g0106900), UniProt Q8W250, EC 1.1.1.267
  1-deoxy-D-xylulose 5-phosphate + NADPH + H(+) => 2-C-methyl-D-erythritol 4-phosphate + NADP(+) [RHEA:13717]
  Cofactors: Mn(2+), Mg(2+)
  Location: Plastid, chloroplast stroma
  Evidence for the pathway: by similarity
Step 2 of 6: 2-C-methyl-D-erythritol 4-phosphate cytidylyltransferase, chloroplastic, gene ISPD (Os01g0887000), UniProt Q5N8G1, EC 2.7.7.60
  2-C-methyl-D-erythritol 4-phosphate + CTP + H(+) = 4-CDP-2-C-methyl-D-erythritol + diphosphate [RHEA:13429]
  Cofactors: a divalent metal cation
  Location: Plastid, chloroplast stroma
Step 3 of 6: 4-diphosphocytidyl-2-C-methyl-D-erythritol kinase, chloroplastic, gene ISPE (Os01g0802100), UniProt Q8S2G0, EC 2.7.1.148
  4-CDP-2-C-methyl-D-erythritol + ATP = 4-CDP-2-C-methyl-D-erythritol 2-phosphate + ADP + H(+) [RHEA:18437]
  Location: Plastid, chloroplast stroma
  Function: Enzyme of the plastid non-mevalonate pathway for isoprenoid biosynthesis that catalyzes the phosphorylation of the position 2 hydroxy group of 4-diphosphocytidyl-2C-methyl-D-erythritol. Is essential for chloroplast development (By similarity).
Step 4 of 6: 2-C-methyl-D-erythritol 2,4-cyclodiphosphate synthase, chloroplastic, gene ISPF (Os02g0680600), UniProt Q6EPN6, EC 4.6.1.12
  4-CDP-2-C-methyl-D-erythritol 2-phosphate = 2-C-methyl-D-erythritol 2,4-cyclic diphosphate + CMP [RHEA:23864] PMID:29143298
  Cofactors: a divalent metal cation
  Location: Plastid, chloroplast
  Evidence for the pathway: curator inference
Step 5 of 6: 4-hydroxy-3-methylbut-2-en-1-yl diphosphate synthase (ferredoxin), chloroplastic, gene ISPG (Os02g0603800), UniProt Q6K8J4, EC 1.17.7.1
  (2E)-4-hydroxy-3-methylbut-2-enyl diphosphate + 2 oxidized [2Fe-2S]-[ferredoxin] + H2O = 2-C-methyl-D-erythritol 2,4-cyclic diphosphate + 2 reduced [2Fe-2S]-[ferredoxin] + H(+) [RHEA:26119]
  Cofactors: [4Fe-4S] cluster
  Location: Plastid, chloroplast stroma
  Function: Enzyme of the plastid non-mevalonate pathway for isoprenoid biosynthesis that converts 2-C-methyl-D-erythritol 2,4-cyclodiphosphate (ME-2,4cPP) into 1-hydroxy-2-methyl-2-(E)-butenyl 4-diphosphate. Is essential for chloroplast development (By similarity).
Step 6 of 6: 4-hydroxy-3-methylbut-2-enyl diphosphate reductase, chloroplastic, gene ISPH (Os03g0731900), UniProt Q6AVG6, EC 1.17.7.4
  isopentenyl diphosphate + 2 oxidized [2Fe-2S]-[ferredoxin] + H2O = (2E)-4-hydroxy-3-methylbut-2-enyl diphosphate + 2 reduced [2Fe-2S]-[ferredoxin] + 2 H(+) [RHEA:24488]
  dimethylallyl diphosphate + 2 oxidized [2Fe-2S]-[ferredoxin] + H2O = (2E)-4-hydroxy-3-methylbut-2-enyl diphosphate + 2 reduced [2Fe-2S]-[ferredoxin] + 2 H(+) [RHEA:24825]
  Cofactors: [4Fe-4S] cluster
  Location: Plastid, chloroplast stroma
  Evidence for the pathway: curator inference
